RHEA:50332: 1-(9Z-octadecenoyl)-sn-glycero-3-phosphocholine + reduced [NADPH--hemoprotein reductase] + O2 = 1-[11-hydroxy-(9Z)-octadecenoyl]-sn-glycero-3-phosphocholine + oxidized [NADPH--hemoprotein reductase] + H2O + H(+)

Left side:
- 1-(9Z-octadecenoyl)-sn-glycero-3-phosphocholine [1-O-oleoyl-sn-glycero-3-phosphocholine]: CHEBI:28610; formula C26H52NO7P, charge 0; SMILES CCCCCCCC/C=C\CCCCCCCC(=O)OC[C@@H](O)COP(=O)([O-])OCC[N+](C)(C)C
- reduced [NADPH--hemoprotein reductase]: GENERIC:11964; reactive part FMNH2 (CHEBI:57618)
- O2 [dioxygen]: CHEBI:15379; formula O2, charge 0; SMILES O=O
Right side:
- 1-[11-hydroxy-(9Z)-octadecenoyl]-sn-glycero-3-phosphocholine [1-O-(11-hydroxyoleoyl)-sn-glycero-3-phosphocholine]: CHEBI:132286; formula C26H52NO8P, charge 0; SMILES CCCCCCCC(O)/C=C\CCCCCCCC(=O)OC[C@@H](O)COP(=O)([O-])OCC[N+](C)(C)C
- oxidized [NADPH--hemoprotein reductase]: GENERIC:11965; reactive part FMN (CHEBI:58210)
- H2O [water]: CHEBI:15377; formula H2O, charge 0; SMILES O
- H(+) [hydron]: CHEBI:15378; formula H, charge 1; SMILES [H+]
Reaction SMILES (left to right): CCCCCCCC/C=C\CCCCCCCC(=O)OC[C@@H](O)COP(=O)([O-])OCC[N+](C)(C)C.CC1=C(C)C=C2C(=C1)NC1=C(NC(=O)NC1=O)N2C[C@H](O)[C@H](O)[C@H](O)COP(=O)([O-])[O-].O=O>>CCCCCCCC(O)/C=C\CCCCCCCC(=O)OC[C@@H](O)COP(=O)([O-])OCC[N+](C)(C)C.CC1=C(C)C=C2C(=C1)/N=C1/C(=O)[N-]C(=O)N=C1N2C[C@H](O)[C@H](O)[C@H](O)COP(=O)([O-])[O-].[H]O[H].[H+]
Status: approved, chemically balanced.

Enzymes curated in Swiss-Prot (2 proteins, 2 organisms):
- Homo sapiens (Human): CYP2W1, Cytochrome P450 2W1 (Q8TAV3; physiological direction left-to-right; experimental; PMID:22591743)
- Mus musculus (Mouse): Cyp2w1, Cytochrome P450 2W1 (E9Q816; physiological direction left-to-right; by similarity)

Literature: PMID:22591743
